Pathway figure: Bioinformatics Analysis Reveals FOXM1/BUB1B Signaling Pathway as a Key Target of Neosetophomone B in Human Leukemic Cells: A Gene Network-Based Microarray Analysis
Paper: Bioinformatics Analysis Reveals FOXM1/BUB1B Signaling Pathway as a Key Target of Neosetophomone B in Human Leukemic Cells: A Gene Network-Based Microarray Analysis. Shilpa Kuttikrishnan, et al. Front Oncol. 2022;12:929996. PMC9283897, F3
Text mining of the figure suggests these Homo sapiens genes: CCDC18, TNFRSF10B, MERTK, XIAP, SIRT1, TES, NUF2, CCDC88A, PCNA, AKAP11, TUBGCP4, SCAF11, CEP78, USP42, NDC80, RNF2, HMGB3, FEN1, ACAP2, KIF23, KIF11, GPSM2, PRC1, PTPN11, RAB27A, FOXM1, MAD2L1, TOP2A, FLNB, TRIM33, KIF20A, CHEK2, PDCL3, CCNA2, BRIP1, SCYL2, ANKRD50, BRCA1, NEDD4, PHKA1, ADAM17, CENPE, SPECC1, ATP7B, EXO1, CENPF, RAPGEF6, HSPA4, TMOD3, CCP110, GCFC2, ERBB3, ATXN10, ATF7IP, TRAPPC11, RRM1, NEK2, E2F3, GNS, SLC35A3, UBR3, RCN1, UFL1, NAA35, CDC50A, KIN, ASCC1, NAA16

Caption: Network and pathway analysis. (A) Protein-protein interaction network using Cytoscape. The color intensity of the circles with genes depends on the number of connections with intense color (hub genes) having large number of connections and light color with less connections. (B) IPA transcriptional analysis of FOXM1 and its interaction and connectivity with other differentially expressed genes in the network. The predicted inhibition of FOXM1 likely inhibits cell cycle progression.
